Curated chemical-gene interactions, Comparative Toxicogenomics Database
Organism: Homo sapiens

The compound binds to protein:
- LTB4R2 (PMID 11006272)

Compound: 5,12,20-trihydroxy-6,8,10,14-eicosatetraenoic acid (MeSH C031571)
